TyrR regulon
Vibrio salmonicida LFI1238, RegPrecise 3

Biological process: Aromatic amino acid metabolism
Effector: Tyrosine; Phenylalanine
Regulator family: TyrR
Regulator locus tag: VSAL_II0864
Regulog: TyrR - Vibrionales
Regulator type: Transcription factor
Regulation mode: activator (repressor)
Size: 5 genes in 4 operons
Method: comparative genomics reconstruction; positions are relative to the first gene's start codon

Regulated operons:
- aroF-tyrA. Sites: TTGTAAATTTAAGTTTACGA at -137 (score 5.1); ATGGACATAAAAGTTTACAG at -28 (score 5.2). Genes: aroF (VSAL_I0653): 2-keto-3-deoxy-D-arabino-heptulosonate-7-phosphate synthase (EC 2.5.1.54); tyrA (VSAL_I0654): Chorismate mutase I (EC 5.4.99.5) / Cyclohexadienyl dehydrogenase (EC 1.3.1.12)(EC 1.3.1.43).
- tyrP. Site: TTGTAATAATAAGTTTACAC at -117 (score 5.3). Genes: tyrP (VSAL_I1774): tyrosine-specific transport protein.
- tyrR. Site: CTGTAAACATATTGTGACAC at -41 (score 5.2). Genes: tyrR (VSAL_II0864): Transcriptional regulator of aromatic amino acid biosynthesis.
- COG0733. Site: ATGTAAAATATAATTTACAA at -52 (score 5.6). Genes: COG0733 (VSAL_I1935): Predicted 4-Hydroxyphenylpyruvate transporter, SNF family.
